O1a-O2b:*-P1b:C1y-C1y
KEGG reaction class RC00078 (atom-type changes at the reaction centre, the different atoms and the matched atoms)

Substrate-product pairs
- ATP / 2-5A
- ATP / pppA2'p5'A2'p5'A
- NAD+ / NADP+
- NADH / NADPH
- CoA / Dephospho-CoA
- AMP / Adenosine 3',5'-bisphosphate
- AMP / 5'-O-Phosphonoadenylyl-(3'->5')-adenosine
- D-Glucose / D-Glucose 1-phosphate
- D-Glucose / GDP-glucose
- D-Glucose / Dolichyl beta-D-glucosyl phosphate
- GDP / Guanosine 3',5'-bis(diphosphate)
- UDP-N-acetyl-alpha-D-glucosamine / UDP-N-acetyl-alpha-D-glucosamine 3'-phosphate
- GTP / Guanosine 3'-diphosphate 5'-triphosphate
- 3'-Phosphoadenylyl sulfate / Adenylyl sulfate
- D-Glucose 1-phosphate / alpha-D-Glucose
- D-Ribose 5-phosphate / 5-Phospho-alpha-D-ribose 1-diphosphate
- D-Ribose 5-phosphate / D-Ribose 1,5-bisphosphate
- D-Ribose 5-phosphate / D-Ribose 2,5-bisphosphate
- D-Galactose / alpha-D-Galactose 1-phosphate
- myo-Inositol / Inositol 1-phosphate
- myo-Inositol / 1-Phosphatidyl-D-myo-inositol
- myo-Inositol / sn-Glycero-3-phospho-1-inositol
- myo-Inositol / myo-Inositol 4-phosphate
- myo-Inositol / 1D-myo-Inositol 3-phosphate
- N-Acetyl-D-glucosamine / N-Acetyl-alpha-D-glucosamine 1-phosphate
- N-Acetyl-D-glucosamine / Glycoprotein N-acetyl-D-glucosaminyl-phospho-D-mannose
- D-Mannose / Dolichyl phosphate D-mannose
- UDP-glucuronate / D-Glucuronate
- D-Glucuronate / D-Glucuronate 1-phosphate
- Cobamide coenzyme / alpha-Ribazole
- Nucleoside triphosphate / 5'-Triphospho-[mRNA]
- Maltose / alpha-Maltose 1-phosphate
- Adenosine / 3'-AMP
- D-Arabinose / alpha-D-Arabinopyranose 1-phosphate
- L-Arabinose / beta-L-Arabinose 1-phosphate
- Uridine / 3'-UMP
- D-Galacturonate / 1-Phospho-alpha-D-galacturonate
- Guanosine / Guanosine 3'-phosphate
- Streptomycin / Streptomycin 6-phosphate
- Streptomycin / 3''-Adenylylstreptomycin
- Streptomycin / Streptomycin 3''-phosphate
- Polynucleotide / 3'-Phosphopolynucleotide
- alpha-D-Galactose 1-phosphate / alpha-D-Galactose
- Cytidine / 3'-CMP
- Shikimate / Shikimate 3-phosphate
- N-Acetyl-D-mannosamine / UDP-N-acetyl-D-mannosamine
- Deoxynucleoside 3'-phosphate / Deoxynucleoside
- D-Hexose / alpha-D-Hexose 1-phosphate
- Nucleoside / Nucleoside 3'-phosphate
- Ribonucleoside / 3'-Ribonucleotide
- L-Fucose / L-Fucose 1-phosphate
- Nucleoside 5'-phosphate / 5'-Phosphonucleoside 3'-diphosphate
- Nucleoside 5'-phosphate / Nucleoside 3',5'-bisphosphate
- N-Acetyl-D-galactosamine / N-Acetyl-alpha-D-galactosamine 1-phosphate
- Inositol 1-phosphate / D-myo-Inositol 1,3-bisphosphate
- 1-Phosphatidyl-D-myo-inositol / 1-Phosphatidyl-1D-myo-inositol 4-phosphate
- 1-Phosphatidyl-D-myo-inositol / 1-Phosphatidyl-1D-myo-inositol 3-phosphate
- 1-Phosphatidyl-D-myo-inositol / 1-Phosphatidyl-1D-myo-inositol 5-phosphate
- Phytic acid / 1D-myo-Inositol 1,3,4,5,6-pentakisphosphate
- Phytic acid / D-myo-Inositol 1,2,4,5,6-pentakisphosphate
- Phytic acid / Inositol 1,2,3,5,6-pentakisphosphate
- Phytic acid / 1L-myo-Inositol 1,2,3,4,6-pentakisphosphate
- Phytic acid / myo-Inositol pentakisphosphate
- 1-Amino-1-deoxy-scyllo-inositol / 1-Amino-1-deoxy-scyllo-inositol 4-phosphate
- 1D-myo-Inositol 1,4-bisphosphate / D-myo-Inositol 1,4,5-trisphosphate
- 1D-myo-Inositol 1,4-bisphosphate / myo-Inositol 4-phosphate
- 1D-myo-Inositol 1,3,4-trisphosphate / 1D-myo-Inositol 1,3,4,5-tetrakisphosphate
- 1D-myo-Inositol 1,3,4-trisphosphate / D-myo-Inositol 1,3-bisphosphate
- 1D-myo-Inositol 1,3,4-trisphosphate / D-myo-Inositol 3,4-bisphosphate
- 1D-myo-Inositol 1,3,4-trisphosphate / 1D-myo-Inositol 1,3,4,6-tetrakisphosphate
- D-myo-Inositol 1,4,5-trisphosphate / 1D-myo-Inositol 1,3,4,5-tetrakisphosphate
- D-myo-Inositol 1,4,5-trisphosphate / 1D-myo-Inositol 1,4,5,6-tetrakisphosphate
- 1D-myo-Inositol 1,3,4,5-tetrakisphosphate / 1D-myo-Inositol 1,3,4,5,6-pentakisphosphate
- 1-Phosphatidyl-1D-myo-inositol 4-phosphate / 1-Phosphatidyl-D-myo-inositol 4,5-bisphosphate
- 1-Phosphatidyl-1D-myo-inositol 4-phosphate / 1-Phosphatidyl-1D-myo-inositol 3,4-bisphosphate
- 1D-myo-Inositol 1,3,4,5,6-pentakisphosphate / 1D-myo-Inositol 1,3,4,6-tetrakisphosphate
- 1D-myo-Inositol 1,3,4,5,6-pentakisphosphate / 1D-myo-Inositol 3,4,5,6-tetrakisphosphate
- 1D-myo-Inositol 1,3,4,5,6-pentakisphosphate / 1D-myo-Inositol 1,4,5,6-tetrakisphosphate
- 1-Guanidino-1-deoxy-scyllo-inositol 4-phosphate / 1-Guanidino-1-deoxy-scyllo-inositol
- 1D-1-Guanidino-3-amino-1,3-dideoxy-scyllo-inositol / N1-Amidinostreptamine 6-phosphate
- (+)-Borneol / (+)-Bornyl diphosphate
- Kanamycin A / Kanamycin A 3'-phosphate
- L-Galactose / beta-L-Galactose 1-phosphate
- Gentamicin A / 2''-Adenylylgentamicin A
- Gentamicin C / Gentamicin C 2''-phosphate
- Hygromycin B / 4-O-Phosphohygromycin B
- Oleandomycin / Oleandomycin 2'-O-phosphate
- tRNA precursor / tRNA with a 3' cytidine
- N-Acetylmuramate / N-Acetylmuramic acid alpha-1-phosphate
- L-Fucose 1-phosphate / beta-L-Fucopyranose
- 5-Methylthio-D-ribose / S-Methyl-5-thio-D-ribose 1-phosphate
- N-Acetyl-D-hexosamine / N-Acetyl-alpha-D-hexosamine 1-phosphate
- 1D-myo-Inositol 3-phosphate / D-myo-Inositol 3,4-bisphosphate
- 1D-myo-Inositol 3-phosphate / 1-Phosphatidyl-1D-myo-inositol 3-phosphate
- 1D-myo-Inositol 3-phosphate / Bis(1L-myo-inositol)-3,1'-phosphate 1-phosphate
- 1D-myo-Inositol 3-phosphate / 1-Archaetidyl-1D-myo-inositol 3-phosphate
- 6-(alpha-D-Glucosaminyl)-1-phosphatidyl-1D-myo-inositol / 6-(alpha-D-Glucosaminyl)-1D-myo-inositol
- 1-Phosphatidyl-1D-myo-inositol 3-phosphate / 1-Phosphatidyl-1D-myo-inositol 3,4-bisphosphate
- 1-Phosphatidyl-1D-myo-inositol 3-phosphate / 1-Phosphatidyl-1D-myo-inositol 3,5-bisphosphate
- D-myo-Inositol 1,2,4,5,6-pentakisphosphate / 1D-myo-Inositol 1,2,5,6-tetrakisphosphate
- 1-Phosphatidyl-D-myo-inositol 4,5-bisphosphate / Phosphatidylinositol-3,4,5-trisphosphate
- 1-Phosphatidyl-D-myo-inositol 4,5-bisphosphate / 1-Phosphatidyl-1D-myo-inositol 5-phosphate
- N1-(5-Phospho-alpha-D-ribosyl)-5,6-dimethylbenzimidazole / Adenosylcobalamin 5'-phosphate
- N-Acetyl-beta-D-mannosaminyl-1,4-N-acetyl-D-glucosaminyldiphosphoundecaprenol / 4-O-[(2R)-1-Glycerophospho]-N-acetyl-beta-D-mannosaminyl-(1->4)-N-acetyl-alpha-D-glucosaminyl-diphospho-ditrans,octacis-undecaprenol
- 2,3,2'3'-Tetrakis(3-hydroxytetradecanoyl)-D-glucosaminyl-1,6-beta-D-glucosamine 1,4'-bisphosphate / Lipid A disaccharide
- Adenylyl selenate / 3'-Phosphoadenylyl selenate
- Phosphatidylinositol-3,4,5-trisphosphate / 1-Phosphatidyl-1D-myo-inositol 3,4-bisphosphate
- 3-Deoxy-D-manno-octulosonyl-lipid IV(A) / 4-O-Phospho-alpha-Kdo-(2->6)-lipid IVA
- D-glycero-beta-D-manno-Heptose 7-phosphate / D-glycero-beta-D-manno-Heptose 1,7-bisphosphate
- 1-Phosphatidyl-1D-myo-inositol 3,5-bisphosphate / 1-Phosphatidyl-1D-myo-inositol 5-phosphate
- UDP-kanosamine / Kanosamine
- tRNA with a 3' cytidine / tRNA with a 3' CC end
- tRNA with a 3' CC end / tRNA with a 3' CCA end
- 1-O-(2-Acetamido-2-deoxy-alpha-D-glucopyranosyl)-1D-myo-inositol 3-phosphate / 1-O-(2-Acetamido-2-deoxy-alpha-D-glucopyranosyl)-1D-myo-inositol
- D-glycero-alpha-D-manno-Heptose 7-phosphate / D-glycero-alpha-D-manno-Heptose 1,7-bisphosphate
- UDP-2,4-bis(acetamido)-2,4,6-trideoxy-beta-L-altropyranose / 2,4-Bis(acetamido)-2,4,6-trideoxy-beta-L-altropyranose
- alpha-D-Man-(1->2)-alpha-D-Man-(1->2)-[alpha-D-Man-(1->3)-alpha-D-Man-(1->3)-alpha-D-Man-(1->2)-alpha-D-Man-(1->2)]n-alpha-D-Man-(1->3)-alpha-D-Man-(1->3)-alpha-D-Man-(1->3)-alpha-D-GlcNAc-diphospho-ditrans,octacis-undecaprenol / 3-O-Phospho-alpha-D-Man-(1->2)-alpha-D-Man-(1->2)-[alpha-D-Man-(1->3)-alpha-D-Man-(1->3)-alpha-D-Man-(1->2)-alpha-D-Man-(1->2)]n-alpha-D-Man-(1->3)-alpha-D-Man-(1->3)-alpha-D-Man-(1->3)-alpha-D-GlcNAc-diphospho-ditrans,octacis-undecaprenol
- 1-epi-Valienol 7-phosphate / 1,7-Diphospho-1-epi-valienol
- H. pylori KDO2-lipid A / 1-Dephospho-KDO2-lipid A
- 1-Dephospho-KDO2-lipid A / 1-PEtN-KDO2-lipid A
- 1-PEtN-KDO-lipid A / 4'-Dephosphorylated 1-PEtN-KDO-lipid A
- Cytidine 5'-diphosphoramidate / Cytidine 3'-phospho-5'-diphosphoramidate
- UDP-2-acetamido-4-(D-alanylamino)-2,4,6-trideoxy-alpha-D-mannopyranose / 2-Acetamido-4-(D-alanylamino)-2,4,6-trideoxy-D-mannopyranose
- UDP-2,4-diacetamido-2,4,6-trideoxy-beta-L-gulose / 2,4-Diacetamido-2,4,6-trideoxy-beta-L-gulose
- 1D-myo-Inositol 1,2,5,6-tetrakisphosphate / 1D-myo-Inositol 1,2,6-trisphosphate
- 1D-myo-Inositol 1,2,6-trisphosphate / 1D-myo-Inositol 1,2-bisphosphate
- 1D-myo-Inositol 1,2-bisphosphate / 1D-myo-Inositol 2-phosphate

Reactions
- ATP + D-Glucuronate <=> ADP + D-Glucuronate 1-phosphate (R01476)
- ATP + D-Ribose 5-phosphate <=> AMP + 5-Phospho-alpha-D-ribose 1-diphosphate (R01049)
- UDP-2,4-bis(acetamido)-2,4,6-trideoxy-beta-L-altropyranose + H2O <=> 2,4-Bis(acetamido)-2,4,6-trideoxy-beta-L-altropyranose + UDP (R09834)
- Glycoprotein N-acetyl-D-glucosaminyl-phospho-D-mannose + H2O <=> N-Acetyl-D-glucosamine + Glycoprotein phospho-D-mannose (R04373)
- N-Acetylmuramate + ATP <=> N-Acetylmuramic acid alpha-1-phosphate + ADP (R11024)
- ATP + beta-L-Fucopyranose <=> ADP + L-Fucose 1-phosphate (R13637)
- ATP + 1-Phosphatidyl-1D-myo-inositol 4-phosphate <=> ADP + 1-Phosphatidyl-1D-myo-inositol 3,4-bisphosphate (R05795)
- Adenosine-GDP-cobinamide + N1-(5-Phospho-alpha-D-ribosyl)-5,6-dimethylbenzimidazole <=> GMP + Adenosylcobalamin 5'-phosphate (R11174)
- ATP + Adenylyl selenate <=> ADP + 3'-Phosphoadenylyl selenate (R04928)
- NADP+ + H2O <=> Orthophosphate + NAD+ (R00118)
- Dolichyl phosphate D-mannose + H2O <=> Dolichyl phosphate + D-Mannose (R01328)
- ATP + 1-Phosphatidyl-D-myo-inositol <=> ADP + 1-Phosphatidyl-1D-myo-inositol 5-phosphate (R10951)
- beta-L-Galactose 1-phosphate + H2O <=> L-Galactose + Orthophosphate (R07674)
- ATP + 1-Phosphatidyl-1D-myo-inositol 3-phosphate <=> ADP + 1-Phosphatidyl-1D-myo-inositol 3,5-bisphosphate (R05802)
- ATP + D-glycero-beta-D-manno-Heptose 7-phosphate <=> ADP + D-glycero-beta-D-manno-Heptose 1,7-bisphosphate (R05646)
- UDP-2-acetamido-4-(D-alanylamino)-2,4,6-trideoxy-alpha-D-mannopyranose + H2O <=> 2-Acetamido-4-(D-alanylamino)-2,4,6-trideoxy-D-mannopyranose + UDP (R12559)
- D-glycero-alpha-D-manno-Heptose 7-phosphate + ATP <=> D-glycero-alpha-D-manno-Heptose 1,7-bisphosphate + ADP (R09770)
- 5'-O-Phosphonoadenylyl-(3'->5')-adenosine + H2O <=> 2 AMP (R12346)
- ATP + L-Arabinose <=> ADP + beta-L-Arabinose 1-phosphate (R01754)
- ATP + L-Fucose <=> ADP + L-Fucose 1-phosphate (R03161)
- 1D-myo-Inositol 3-phosphate + CDP-diacylglycerol <=> 1-Phosphatidyl-1D-myo-inositol 3-phosphate + CMP (R13328)
- GTP + Gentamicin C <=> GDP + Gentamicin C 2''-phosphate (R11229)
- UDP-kanosamine <=> Kanosamine (R06587)
- ATP + alpha-D-Man-(1->2)-alpha-D-Man-(1->2)-[alpha-D-Man-(1->3)-alpha-D-Man-(1->3)-alpha-D-Man-(1->2)-alpha-D-Man-(1->2)]n-alpha-D-Man-(1->3)-alpha-D-Man-(1->3)-alpha-D-Man-(1->3)-alpha-D-GlcNAc-diphospho-ditrans,octacis-undecaprenol <=> ADP + 3-O-Phospho-alpha-D-Man-(1->2)-alpha-D-Man-(1->2)-[alpha-D-Man-(1->3)-alpha-D-Man-(1->3)-alpha-D-Man-(1->2)-alpha-D-Man-(1->2)]n-alpha-D-Man-(1->3)-alpha-D-Man-(1->3)-alpha-D-Man-(1->3)-alpha-D-GlcNAc-diphospho-ditrans,octacis-undecaprenol (R10657)
- 3'-Phosphoadenylyl sulfate + H2O <=> Adenylyl sulfate + Orthophosphate (R00508)
- 3'-CMP + H2O <=> Cytidine + Orthophosphate (R02370)
- 1-Phosphatidyl-1D-myo-inositol 4-phosphate + H2O <=> 1-Phosphatidyl-D-myo-inositol + Orthophosphate (R11680)
- 1-Phosphatidyl-1D-myo-inositol 3,5-bisphosphate + H2O <=> 1-Phosphatidyl-1D-myo-inositol 3-phosphate + Orthophosphate (R12124)
- Phytic acid + H2O <=> Inositol 1,2,3,5,6-pentakisphosphate + Orthophosphate (R03372)
- tRNA with a 3' cytidine + CTP <=> tRNA with a 3' CC end + Diphosphate (R09384)
- ATP + Gentamicin A <=> Diphosphate + 2''-Adenylylgentamicin A (R09047)
- ATP + Streptomycin <=> ADP + Streptomycin 3''-phosphate (R02227)
- Deoxynucleoside 3'-phosphate + H2O <=> Deoxynucleoside + Orthophosphate (R02751)
- ATP + Streptomycin <=> Diphosphate + 3''-Adenylylstreptomycin (R02226)
- ATP + 1-Phosphatidyl-D-myo-inositol <=> ADP + 1-Phosphatidyl-1D-myo-inositol 3-phosphate (R03362)
- ATP + Lipid A disaccharide <=> ADP + 2,3,2'3'-Tetrakis(3-hydroxytetradecanoyl)-D-glucosaminyl-1,6-beta-D-glucosamine 1,4'-bisphosphate (R04657)
- 1D-myo-Inositol 1,3,4,5-tetrakisphosphate + H2O <=> 1D-myo-Inositol 1,3,4-trisphosphate + Orthophosphate (R03430)
- ATP + alpha-D-Galactose <=> ADP + alpha-D-Galactose 1-phosphate (R01092)
- ATP + 1D-myo-Inositol 1,4,5,6-tetrakisphosphate <=> ADP + 1D-myo-Inositol 1,3,4,5,6-pentakisphosphate (R05801)
- Cobamide coenzyme + GMP <=> Adenosine-GDP-cobinamide + alpha-Ribazole (R05223)
- ATP + Streptomycin <=> ADP + Streptomycin 6-phosphate (R02225)
- ATP + D-Galacturonate <=> ADP + 1-Phospho-alpha-D-galacturonate (R01980)
- Nucleoside + Deoxynucleoside 5'-phosphate <=> Deoxynucleoside + Nucleoside 3'-phosphate (R05304)
- 1-epi-Valienol 7-phosphate <=> 1,7-Diphospho-1-epi-valienol (R11245)
- ATP + NADH <=> ADP + NADPH (R00105)
- 3-Deoxy-D-manno-octulosonyl-lipid IV(A) + ATP <=> 4-O-Phospho-alpha-Kdo-(2->6)-lipid IVA + ADP (R09767)
- 1-Guanidino-1-deoxy-scyllo-inositol 4-phosphate + H2O <=> 1-Guanidino-1-deoxy-scyllo-inositol + Orthophosphate (R03496)
- ATP + Cytidine 5'-diphosphoramidate <=> ADP + Cytidine 3'-phospho-5'-diphosphoramidate (R12246)
- ATP + UDP-N-acetyl-alpha-D-glucosamine <=> ADP + UDP-N-acetyl-alpha-D-glucosamine 3'-phosphate (R09946)
- ATP + 1D-myo-Inositol 1,3,4-trisphosphate <=> ADP + 1D-myo-Inositol 1,3,4,5-tetrakisphosphate (R03428)
- Phytic acid + H2O <=> D-myo-Inositol 1,2,4,5,6-pentakisphosphate + Orthophosphate (R03371)
- 1-Phosphatidyl-1D-myo-inositol 3,4-bisphosphate + H2O <=> 1-Phosphatidyl-1D-myo-inositol 3-phosphate + Orthophosphate (R07299)
- 2 D-Glucose 1-phosphate <=> alpha-D-Glucose 1,6-bisphosphate + D-Glucose (R00960)
- n ATP <=> 2-5A + (n-1) Diphosphate (R10910)
- UDP-2,4-diacetamido-2,4,6-trideoxy-beta-L-gulose + H2O <=> 2,4-Diacetamido-2,4,6-trideoxy-beta-L-gulose + UDP (R12564)
- 1-Phosphatidyl-1D-myo-inositol 3-phosphate + H2O <=> 1-Phosphatidyl-D-myo-inositol + Orthophosphate (R03363)
- ATP + N-Acetyl-D-hexosamine <=> ADP + N-Acetyl-alpha-D-hexosamine 1-phosphate (R08962)
- ATP + 1D-1-Guanidino-3-amino-1,3-dideoxy-scyllo-inositol <=> ADP + N1-Amidinostreptamine 6-phosphate (R08844)
- D-myo-Inositol 3,4-bisphosphate + H2O <=> 1D-myo-Inositol 3-phosphate + Orthophosphate (R04372)
- D-Glucose 1-phosphate + Riboflavin <=> D-Glucose + FMN (R00550)
- n Nucleoside triphosphate <=> 5'-Triphospho-[mRNA](n) + (n-1) Diphosphate (R10813)
- UDP-glucuronate + H2O <=> UDP + D-Glucuronate (R08615)
- ATP + 1-Amino-1-deoxy-scyllo-inositol <=> ADP + 1-Amino-1-deoxy-scyllo-inositol 4-phosphate (R03384)
- Phosphoramidate + D-Hexose <=> Ammonia + alpha-D-Hexose 1-phosphate (R03148)
- Streptomycin 6-phosphate + H2O <=> Streptomycin + Orthophosphate (R02228)
- D-myo-Inositol 1,3-bisphosphate + H2O <=> Inositol 1-phosphate + Orthophosphate (R03330)
- ATP + Hygromycin B <=> ADP + 4-O-Phosphohygromycin B (R09729)
- N-Acetyl-D-glucosamine + ATP <=> N-Acetyl-alpha-D-glucosamine 1-phosphate + ADP (R08968)
- (+)-Bornyl diphosphate + H2O <=> (+)-Borneol + Diphosphate (R08529)
- GTP + Dephospho-CoA <=> GDP + CoA (R12608)
- Phosphatidylinositol-3,4,5-trisphosphate + H2O <=> 1-Phosphatidyl-1D-myo-inositol 3,4-bisphosphate + Orthophosphate (R09827)
- Phosphatidylinositol-3,4,5-trisphosphate + H2O <=> 1-Phosphatidyl-D-myo-inositol 4,5-bisphosphate + Orthophosphate (R04513)
- 1D-myo-Inositol 1,3,4,5-tetrakisphosphate + H2O <=> D-myo-Inositol 1,4,5-trisphosphate + Orthophosphate (R03434)
- ATP + Maltose <=> ADP + alpha-Maltose 1-phosphate (R09945)
- 3 ATP <=> pppA2'p5'A2'p5'A + 2 Diphosphate (R10909)
- ATP + Oleandomycin <=> ADP + Oleandomycin 2'-O-phosphate (R03780)
- ATP + Adenylyl sulfate <=> ADP + 3'-Phosphoadenylyl sulfate (R00509)
- D-Glucose 1-phosphate + H2O <=> alpha-D-Glucose + Orthophosphate (R00947)
- CDP-diacylglycerol + myo-Inositol <=> CMP + 1-Phosphatidyl-D-myo-inositol (R01802)
- tRNA precursor + CTP <=> tRNA with a 3' cytidine + Diphosphate (R09383)
- ATP + Shikimate <=> ADP + Shikimate 3-phosphate (R02412)
- ATP + GTP <=> AMP + Guanosine 3'-diphosphate 5'-triphosphate (R00429)
- GDP-glucose + H2O <=> GDP + D-Glucose (R00337)
- 1D-myo-Inositol 1,3,4-trisphosphate + H2O <=> D-myo-Inositol 3,4-bisphosphate + Orthophosphate (R03427)
- sn-Glycero-3-phospho-1-inositol + H2O <=> myo-Inositol + sn-Glycerol 3-phosphate (R01193)
- 1-Phosphatidyl-1D-myo-inositol 3,5-bisphosphate + H2O <=> 1-Phosphatidyl-1D-myo-inositol 5-phosphate + Orthophosphate (R10928)
- N-Acetyl-D-mannosamine + UDP <=> UDP-N-acetyl-D-mannosamine + H2O (R02707)
- ATP + NAD+ <=> ADP + NADP+ (R00104)
- ATP + Dephospho-CoA <=> ADP + CoA (R00130)
- Phosphatidylethanolamine + 1-Dephospho-KDO2-lipid A <=> Diacylglycerol + 1-PEtN-KDO2-lipid A (R12202)
- 1-PEtN-KDO-lipid A + H2O <=> 4'-Dephosphorylated 1-PEtN-KDO-lipid A + Orthophosphate (R12203)
- H. pylori KDO2-lipid A + H2O <=> 1-Dephospho-KDO2-lipid A + Orthophosphate (R12201)
- Guanosine 3'-phosphate + H2O <=> Guanosine + Orthophosphate (R02148)
- 1-Phosphatidyl-D-myo-inositol 4,5-bisphosphate + H2O <=> 1-Phosphatidyl-1D-myo-inositol 5-phosphate + Orthophosphate (R08981)
- 1-Phosphatidyl-D-myo-inositol 4,5-bisphosphate + H2O <=> 1-Phosphatidyl-1D-myo-inositol 4-phosphate + Orthophosphate (R04404)
- 1-O-(2-Acetamido-2-deoxy-alpha-D-glucopyranosyl)-1D-myo-inositol 3-phosphate + H2O <=> 1-O-(2-Acetamido-2-deoxy-alpha-D-glucopyranosyl)-1D-myo-inositol + Orthophosphate (R12125)
- Nucleoside 3',5'-bisphosphate + H2O <=> Nucleoside 5'-phosphate + Orthophosphate (R11188)
- D-myo-Inositol 1,2,4,5,6-pentakisphosphate + H2O <=> 1D-myo-Inositol 1,2,5,6-tetrakisphosphate + Orthophosphate (R13243)
- 1D-myo-Inositol 1,2,5,6-tetrakisphosphate + H2O <=> 1D-myo-Inositol 1,2,6-trisphosphate + Orthophosphate (R13244)
- 1D-myo-Inositol 1,2,6-trisphosphate + H2O <=> 1D-myo-Inositol 1,2-bisphosphate + Orthophosphate (R13245)
- 1D-myo-Inositol 1,2-bisphosphate + H2O <=> 1D-myo-Inositol 2-phosphate + Orthophosphate (R13246)
- D-Ribose 2,5-bisphosphate + H2O <=> D-Ribose 5-phosphate + Orthophosphate (R10973)
- 1-Phospho-alpha-D-galacturonate + H2O <=> D-Galacturonate + Orthophosphate (R12661)
- 3'-Phosphopolynucleotide + H2O <=> Polynucleotide + Orthophosphate (R02248)
- tRNA with a 3' CC end + ATP <=> tRNA with a 3' CCA end + Diphosphate (R09386)
- 3'-Ribonucleotide + H2O <=> Ribonucleoside + Orthophosphate (R03060)
- CDP-glycerol + N-Acetyl-beta-D-mannosaminyl-1,4-N-acetyl-D-glucosaminyldiphosphoundecaprenol <=> CMP + 4-O-[(2R)-1-Glycerophospho]-N-acetyl-beta-D-mannosaminyl-(1->4)-N-acetyl-alpha-D-glucosaminyl-diphospho-ditrans,octacis-undecaprenol (R11558)
- CDP-2,3-bis-(O-phytanyl)-sn-glycerol + 1D-myo-Inositol 3-phosphate <=> CMP + 1-Archaetidyl-1D-myo-inositol 3-phosphate (R10464)
- Dolichyl beta-D-glucosyl phosphate + H2O <=> Dolichyl phosphate + D-Glucose (R01006)
- CDP-1L-myo-inositol + 1D-myo-Inositol 3-phosphate <=> CMP + Bis(1L-myo-inositol)-3,1'-phosphate 1-phosphate (R09670)
- 3'-UMP + H2O <=> Uridine + Orthophosphate (R01877)
- 1-Phosphatidyl-1D-myo-inositol 3,4-bisphosphate + H2O <=> 1-Phosphatidyl-1D-myo-inositol 4-phosphate + Orthophosphate (R06875)
- Phytic acid + H2O <=> 1L-myo-Inositol 1,2,3,4,6-pentakisphosphate + Orthophosphate (R07583)
- D-myo-Inositol 1,4,5-trisphosphate + H2O <=> 1D-myo-Inositol 1,4-bisphosphate + Orthophosphate (R03394)
- ATP + 1-Phosphatidyl-1D-myo-inositol 4-phosphate <=> ADP + 1-Phosphatidyl-D-myo-inositol 4,5-bisphosphate (R03469)
- ATP + 1D-myo-Inositol 1,3,4-trisphosphate <=> ADP + 1D-myo-Inositol 1,3,4,6-tetrakisphosphate (R03429)
- ATP + 1D-myo-Inositol 1,3,4,6-tetrakisphosphate <=> ADP + 1D-myo-Inositol 1,3,4,5,6-pentakisphosphate (R03478)
- Phytic acid + ADP <=> 1D-myo-Inositol 1,3,4,5,6-pentakisphosphate + ATP (R05202)
- ATP + myo-Inositol <=> ADP + 1D-myo-Inositol 3-phosphate (R07279)
- ATP + D-myo-Inositol 1,4,5-trisphosphate <=> ADP + 1D-myo-Inositol 1,3,4,5-tetrakisphosphate (R03433)
- ATP + 1D-myo-Inositol 3,4,5,6-tetrakisphosphate <=> ADP + 1D-myo-Inositol 1,3,4,5,6-pentakisphosphate (R03479)
- ATP + D-Arabinose <=> ADP + alpha-D-Arabinopyranose 1-phosphate (R12824)
- 1D-myo-Inositol 1,4-bisphosphate + H2O <=> myo-Inositol 4-phosphate + Orthophosphate (R03393)
- ATP + D-myo-Inositol 1,4,5-trisphosphate <=> ADP + 1D-myo-Inositol 1,4,5,6-tetrakisphosphate (R05800)
- ATP + 1D-myo-Inositol 1,3,4,5-tetrakisphosphate <=> ADP + 1D-myo-Inositol 1,3,4,5,6-pentakisphosphate (R10953)
- ATP + D-Ribose 5-phosphate <=> ADP + D-Ribose 1,5-bisphosphate (R01050)
- ATP + Kanamycin A <=> ADP + Kanamycin A 3'-phosphate (R01888)
- ATP + 1-Phosphatidyl-D-myo-inositol 4,5-bisphosphate <=> ADP + Phosphatidylinositol-3,4,5-trisphosphate (R04545)
- ATP + 1-Phosphatidyl-1D-myo-inositol 5-phosphate <=> ADP + 1-Phosphatidyl-D-myo-inositol 4,5-bisphosphate (R05803)
- Guanosine 3',5'-bis(diphosphate) + H2O <=> GDP + Diphosphate (R00336)
- Phosphoramidate + D-Glucose <=> D-Glucose 1-phosphate + Ammonia (R08514)
- ATP + Nucleoside 5'-phosphate <=> AMP + 5'-Phosphonucleoside 3'-diphosphate (R03258)
- 1D-myo-Inositol 3-phosphate + H2O <=> myo-Inositol + Orthophosphate (R01187)
- myo-Inositol 4-phosphate + H2O <=> myo-Inositol + Orthophosphate (R01186)
- Inositol 1-phosphate + H2O <=> myo-Inositol + Orthophosphate (R01185)
- 1D-myo-Inositol 1,3,4-trisphosphate + H2O <=> D-myo-Inositol 1,3-bisphosphate + Orthophosphate (R10950)
- ATP + 1-Phosphatidyl-D-myo-inositol <=> ADP + 1-Phosphatidyl-1D-myo-inositol 4-phosphate (R03361)
- 6-(alpha-D-Glucosaminyl)-1-phosphatidyl-1D-myo-inositol + H2O <=> 6-(alpha-D-Glucosaminyl)-1D-myo-inositol + Phosphatidate (R07398)
- ATP + 5-Methylthio-D-ribose <=> ADP + S-Methyl-5-thio-D-ribose 1-phosphate (R04143)
- 3'-AMP + H2O <=> Adenosine + Orthophosphate (R01562)
- N-Acetyl-D-galactosamine + ATP <=> N-Acetyl-alpha-D-galactosamine 1-phosphate + ADP (R08967)
- alpha-D-Galactose 1-phosphate + H2O <=> D-Galactose + Orthophosphate (R10622)
- Adenosine 3',5'-bisphosphate + H2O <=> AMP + Orthophosphate (R00188)
- D-Glucose 1-phosphate + H2O <=> D-Glucose + Orthophosphate (R00304)
- Phytic acid + H2O <=> myo-Inositol pentakisphosphate + Orthophosphate (R07584)
- NADPH + H2O <=> NADH + Orthophosphate (R12587)

Pathways
- Glycolysis / Gluconeogenesis (rn00010)
- Pentose phosphate pathway (rn00030)
- Pentose and glucuronate interconversions (rn00040)
- Fructose and mannose metabolism (rn00051)
- Galactose metabolism (rn00052)
- Ascorbate and aldarate metabolism (rn00053)
- Purine metabolism (rn00230)
- Pyrimidine metabolism (rn00240)
- Cysteine and methionine metabolism (rn00270)
- Phenylalanine, tyrosine and tryptophan biosynthesis (rn00400)
- Phosphonate and phosphinate metabolism (rn00440)
- Starch and sucrose metabolism (rn00500)
- Amino sugar and nucleotide sugar metabolism (rn00520)
- Streptomycin biosynthesis (rn00521)
- Acarbose and validamycin biosynthesis (rn00525)
- Lipopolysaccharide biosynthesis (rn00540)
- Biosynthesis of various nucleotide sugars (rn00541)
- Inositol phosphate metabolism (rn00562)
- Nicotinate and nicotinamide metabolism (rn00760)
- Pantothenate and CoA biosynthesis (rn00770)
- Porphyrin metabolism (rn00860)
- Monoterpenoid biosynthesis (rn00902)
- Sulfur metabolism (rn00920)
- Biosynthesis of ansamycins (rn01051)
- Metabolic pathways (rn01100)
- Biosynthesis of secondary metabolites (rn01110)
- Microbial metabolism in diverse environments (rn01120)
- Carbon metabolism (rn01200)
- Biosynthesis of amino acids (rn01230)
- Biosynthesis of cofactors (rn01240)
- Biosynthesis of nucleotide sugars (rn01250)
- Sulfur cycle (rn01320)

Orthologs
- glucuronosyltransferase [EC:2.4.1.17] (K00699)
- galactokinase [EC:2.7.1.6] (K00849)
- NAD+ kinase [EC:2.7.1.23] (K00858)
- dephospho-CoA kinase [EC:2.7.1.24] (K00859)
- adenylylsulfate kinase [EC:2.7.1.25] (K00860)
- phosphatidylinositol 4-kinase A [EC:2.7.1.67] (K00888)
- 1-phosphatidylinositol-4-phosphate 5-kinase [EC:2.7.1.68] (K00889)
- shikimate kinase [EC:2.7.1.71] (K00891)
- 5-methylthioribose kinase [EC:2.7.1.100] (K00899)
- 1D-myo-inositol-triphosphate 3-kinase [EC:2.7.1.127] (K00911)
- tetraacyldisaccharide 4'-kinase [EC:2.7.1.130] (K00912)
- inositol-1,3,4-trisphosphate 5/6-kinase / inositol-tetrakisphosphate 1-kinase [EC:2.7.1.159 2.7.1.134] (K00913)
- phosphatidylinositol 3-kinase [EC:2.7.1.137] (K00914)
- inositol-polyphosphate multikinase [EC:2.7.1.140 2.7.1.151] (K00915)
- 1-phosphatidylinositol-5-phosphate 4-kinase [EC:2.7.1.149] (K00920)
- 1-phosphatidylinositol-3-phosphate 5-kinase [EC:2.7.1.150] (K00921)
- phosphatidylinositol-4,5-bisphosphate 3-kinase catalytic subunit alpha/beta/delta [EC:2.7.1.153] (K00922)
- phosphatidylinositol-4-phosphate 3-kinase [EC:2.7.1.154] (K00923)
- ribose-phosphate pyrophosphokinase [EC:2.7.6.1] (K00948)
- GTP pyrophosphokinase [EC:2.7.6.5] (K00951)
- bifunctional enzyme CysN/CysC [EC:2.7.7.4 2.7.1.25] (K00955)
- tRNA nucleotidyltransferase (CCA-adding enzyme) [EC:2.7.7.72 3.1.3.- 3.1.4.-] (K00974)
- CDP-diacylglycerol--inositol 3-phosphatidyltransferase [EC:2.7.8.11] (K00999)
- 3'(2'), 5'-bisphosphate nucleotidase [EC:3.1.3.7] (K01082)
- 3-phytase [EC:3.1.3.8] (K01083)
- glucose-1-phosphatase [EC:3.1.3.10] (K01085)
- myo-inositol-1(or 4)-monophosphatase [EC:3.1.3.25] (K01092)
- 4-phytase / acid phosphatase [EC:3.1.3.26 3.1.3.2] (K01093)
- inositol polyphosphate 5-phosphatase INPP5B/F [EC:3.1.3.36] (K01099)
- inositol polyphosphate 5-phosphatase INPP5A [EC:3.1.3.56] (K01106)
- inositol polyphosphate 1-phosphatase [EC:3.1.3.57] (K01107)
- myotubularin [EC:3.1.3.64 3.1.3.95] (K01108)
- inositol polyphosphate-4-phosphatase [EC:3.1.3.66] (K01109)
- phosphatidylinositol-3,4,5-trisphosphate 3-phosphatase and dual-specificity protein phosphatase PTEN [EC:3.1.3.16 3.1.3.48 3.1.3.67] (K01110)
- 2',3'-cyclic-nucleotide 2'-phosphodiesterase / 3'-nucleotidase [EC:3.1.4.16 3.1.3.6] (K01119)
- GTP diphosphokinase / guanosine-3',5'-bis(diphosphate) 3'-diphosphatase [EC:2.7.6.5 3.1.7.2] (K01139)
- inositol-1,3,4-trisphosphate 5/6-kinase [EC:2.7.1.159] (K01765)
- adenosylcobinamide-GDP ribazoletransferase [EC:2.7.8.26] (K02233)
- phosphopantetheine adenylyltransferase / dephospho-CoA kinase [EC:2.7.7.3 2.7.1.24] (K02318)
- phosphoinositide-3-kinase regulatory subunit alpha/beta/delta (K02649)
- phosphatidylinositol-3,4,5-trisphosphate 5-phosphatase 1 [EC:3.1.3.86] (K03084)
- multiple inositol-polyphosphate phosphatase / 2,3-bisphosphoglycerate 3-phosphatase [EC:3.1.3.62 3.1.3.80] (K03103)
- D-beta-D-heptose 7-phosphate kinase / D-beta-D-heptose 1-phosphate adenosyltransferase [EC:2.7.1.167 2.7.7.70] (K03272)
- lipid A ethanolaminephosphotransferase [EC:2.7.8.43] (K03760)
- 5'/3'-nucleotidase [EC:3.1.3.5 3.1.3.6] (K03787)
- scyllo-inosamine 4-kinase [EC:2.7.1.65] (K04339)
- streptomycin-6-phosphatase [EC:3.1.3.39] (K04342)
- streptomycin 6-kinase [EC:2.7.1.72] (K04343)
- fucokinase [EC:2.7.1.52] (K05305)
- bifunctional oligoribonuclease and PAP phosphatase NrnA [EC:3.1.3.7 3.1.13.3] (K06881)
- D-glycero-alpha-D-manno-heptose-7-phosphate kinase [EC:2.7.1.168] (K07031)
- 3',5'-nucleoside bisphosphate phosphatase [EC:3.1.3.97] (K07053)
- N-acetylmuramate 1-kinase [EC:2.7.1.221] (K07102)
- CDP-L-myo-inositol myo-inositolphosphotransferase [EC:2.7.8.34] (K07291)
- tRNA nucleotidyltransferase (CCA-adding enzyme) [EC:2.7.7.72] (K07558)
- GTP pyrophosphokinase [EC:2.7.6.5] (K07816)
- 2',3'-cyclic-nucleotide 2'-phosphodiesterase / 3'-nucleotidase / 5'-nucleotidase [EC:3.1.4.16 3.1.3.6 3.1.3.5] (K08693)
- GTP-dependent dephospho-CoA kinase [EC:2.7.1.237] (K09735)
- inositol-phosphate phosphatase / L-galactose 1-phosphate phosphatase [EC:3.1.3.25 3.1.3.93] (K10047)
- inositol-pentakisphosphate 2-kinase [EC:2.7.1.158] (K10572)
- 3-deoxy-D-manno-octulosonic acid kinase [EC:2.7.1.166] (K11211)
- L-arabinokinase [EC:2.7.1.46] (K12446)
- streptomycin 6-kinase [EC:2.7.1.72] (K12570)
- lipid A 1-phosphatase [EC:3.1.3.-] (K12977)
- N-acetylhexosamine 1-kinase [EC:2.7.1.162] (K13059)
- phosphatidylinositol-4,5-bisphosphate 4-phosphatase [EC:3.1.3.78] (K13084)
- phosphatidylinositol-4,5-bisphosphate 4-phosphatase [EC:3.1.3.78] (K13085)
- phosphatidylinositol 4-kinase type 2 [EC:2.7.1.67] (K13711)
- phosphatidylinositol-4-phosphate 5-kinase-like protein 1 [EC:2.7.1.68] (K13712)
- 3'-phosphoadenosine 5'-phosphosulfate synthase [EC:2.7.7.4 2.7.1.25] (K13811)
- shikimate kinase / 3-dehydroquinate synthase [EC:2.7.1.71 4.2.3.4] (K13829)
- pentafunctional AROM polypeptide [EC:4.2.3.4 4.2.1.10 1.1.1.25 2.7.1.71 2.5.1.19] (K13830)
- 2'-5'-oligoadenylate synthetase [EC:2.7.7.84] (K14216)
- 3'(2'), 5'-bisphosphate nucleotidase / inositol polyphosphate 1-phosphatase [EC:3.1.3.7 3.1.3.57] (K15422)
- Golgi-resident PAP phosphatase [EC:3.1.3.7] (K15759)
- UDP-2,4-diacetamido-2,4,6-trideoxy-beta-L-altropyranose hydrolase [EC:3.6.1.57] (K15897)
- phosphatidylinositol-3,4,5-trisphosphate 5-phosphatase 2 [EC:3.1.3.86] (K15909)
- AHBA synthesis associated protein (K16017)
- maltokinase [EC:2.7.1.175] (K16146)
- glucuronokinase [EC:2.7.1.43] (K16190)
- archaetidylinositol phosphate synthase [EC:2.7.8.39] (K17884)
- aminoglycoside 2''-phosphotransferase [EC:2.7.1.190] (K17910)
- myotubularin-related protein 1/2 [EC:3.1.3.64 3.1.3.95] (K18081)
- myotubularin-related protein 3/4 [EC:3.1.3.48 3.1.3.64 3.1.3.95] (K18082)
- myotubularin-related protein 6/7/8 [EC:3.1.3.64 3.1.3.95] (K18083)
- myotubularin-related protein 14 [EC:3.1.3.64 3.1.3.95] (K18086)
- inositol-phosphate phosphatase / L-galactose 1-phosphate phosphatase / histidinol-phosphatase [EC:3.1.3.25 3.1.3.93 3.1.3.15] (K18649)
- N-acetylgalactosamine kinase [EC:2.7.1.157] (K18674)
- galacturonokinase [EC:2.7.1.44] (K18677)
- O-antigen chain-terminating bifunctional methyltransferase/kinase [EC:2.1.1.- 2.1.1.294 2.7.1.181] (K18827)
- 1D-myo-inositol 3-kinase [EC:2.7.1.64] (K19517)
- inositol-pentakisphosphate 2-kinase [EC:2.7.1.158] (K19786)
- phosphatidylinositol 4-kinase B [EC:2.7.1.67] (K19801)
- bifunctional aminoglycoside 6'-N-acetyltransferase / aminoglycoside 2''-phosphotransferase [EC:2.3.1.82 2.7.1.190] (K19883)
- inositol polyphosphate 5-phosphatase INPP5E [EC:3.1.3.36] (K20278)
- synaptojanin [EC:3.1.3.36] (K20279)
- 1-epi-valienol-7-phosphate kinase [EC:2.7.-.-] (K20426)
- phosphoribosyl 1,2-cyclic phosphate 1,2-diphosphodiesterase [EC:3.1.4.57] (K20859)
- glucose-1-phosphatase [EC:3.1.3.10] (K20866)
- guanosine-3',5'-bis(diphosphate) 3'-pyrophosphohydrolase [EC:3.1.7.2] (K21138)
- teichoic acid glycerol-phosphate primase [EC:2.7.8.44] (K21285)
- phosphatidylinositol-4,5-bisphosphate 3-kinase catalytic subunit gamma [EC:2.7.1.153] (K21289)
- D-glycero-beta-D-manno-heptose-7-phosphate kinase [EC:2.7.1.167] (K21344)
- phosphatidylinositol 4-phosphatase [EC:3.1.3.-] (K21797)
- phosphatidylinositol 4-phosphatase [EC:3.1.3.-] (K21798)
- phosphatidylinositol 3,5-bisphosphate 5-phosphatase [EC:3.1.3.-] (K22913)
- cytidine diphosphoramidate kinase [EC:2.7.1.224] (K23148)
- lipid A 4'-phosphatase [EC:3.1.3.-] (K23159)
- 1L-myo-inositol 1-phosphate cytidylyltransferase / CDP-L-myo-inositol myo-inositolphosphotransferase [EC:2.7.7.74 2.7.8.34] (K23992)
- type I inositol polyphosphate 5-phosphatase IP5P1/2 [EC:3.1.3.56] (K24221)
- inositol polyphosphate 5-phosphatase INPP5J/K [EC:3.1.3.56] (K24222)
- UDP-2,4-diacetamido-2,4,6-trideoxy-beta-L-gulopyranose hydrolase / UDP-2-acetamido-4-(D-alanylamino)-2,4,6-trideoxy-alpha-D-mannopyranose hydrolase [EC:3.6.1.-] (K24283)
- fucokinase / fucose-1-phosphate guanylyltransferase [EC:2.7.1.52 2.7.7.30] (K25314)
- arabinokinase / fucokinase / arabinose-1-phosphate guanylyltransferase / fucose-1-phosphate guanylyltransferase [EC:2.7.1.- 2.7.7.- 2.7.1.52 2.7.7.30] (K25315)
- phosphatidylinositol phosphate synthase [EC:2.7.8.-] (K27681)
